dual specificity protein kinase CLK1/4
KEGG ortholog K23561
Symbol: CLK1_4
EC: 2.7.12.1

[Pathways]
- Legionellosis (map05134)

[Functional classification]
- KEGG Orthology (KO) > Brite Hierarchies > Protein families: metabolism > Protein kinases
- KEGG Orthology (KO) > Brite Hierarchies > Protein families: genetic information processing > Spliceosome
- Enzymes > 2. Transferases > 2.7  Transferring phosphorus-containing groups > 2.7.12  Dual-specificity kinases (those acting on Ser/Thr and Tyr residues) > 2.7.12.1  dual-specificity kinase
- Protein kinases > Serine/threonine kinases: CMGC group > CLK family
- Spliceosome > Other splicing related proteins > Spliceosome associated proteins (SAPs) > Other SAPs

[Genes in model organisms]
- Homo sapiens (human): CLK1, CLK4
- Mus musculus (house mouse): Clk1, Clk4
- Rattus norvegicus (rat): Clk4, Clk1
- Danio rerio (zebrafish): clk4a, clk4b

[References]
- Nayler O et al. Characterization and comparison of four serine- and arginine-rich (SR) protein kinases. Biochem J 326 ( Pt 3):693-700 (1997) PMID:9307018
